Diabetic Neuropathy: Mechanisms to Management
Diabetic Neuropathy: Mechanisms to Management. James L. Edwards, et al. Pharmacol Ther. ;120(1):1-34. PMC4007052, Figure 11

The process of AGE damage and RAGE activation offer multiple approaches for preventing neuronal damage, from preventing AGE formation to blocking downstream signaling cascades.

Candidate Homo sapiens genes, from OCR of the figure and alias matching: AGER, PRKCD, PRKCI, PRKCQ, PRKCZ, PRKCB, PRKCH, PRKD3, PRKCE, PRKCG, PRKCA
